SNR10 (SGD:S000007499)
Organism: Saccharomyces cerevisiae S288C
Type: Gene Ontology causal activity model

Annotated activities:
- SNR10 has RNA binding; input RDN37-1 [physical interaction: PMID 3327689]
- SNR10 has RNA binding [direct assay: PMID 3327689]
- SNR10 has RNA binding; input RDN37-2 [physical interaction: PMID 3327689]
- SNR10 acts in rRNA pseudouridine synthesis [mutant phenotype: PMID 9160748]
- SNR10 acts in endonucleolytic cleavage in ITS1 to separate SSU-rRNA from 5.8S rRNA and LSU-rRNA from tricistronic rRNA transcript (SSU-rRNA, 5.8S rRNA, LSU-rRNA) [mutant phenotype: PMID 3327689]
- SNR10 acts in endonucleolytic cleavage to generate mature 5'-end of SSU-rRNA from (SSU-rRNA, 5.8S rRNA, LSU-rRNA) [mutant phenotype: PMID 3327689]
- SNR10 has rRNA pseudouridylation guide activity [mutant phenotype: PMID 9160748]
Other statements:
- SNR10 (located in nucleolus) [direct assay: PMID 3327689]
- SNR10 (part of box H/ACA snoRNP complex) [physical interaction: PMID 15923376]